Pathway figure: NOD1 signaling and interactions with Rho GTPases and NFATc
Paper: Calcineurin/NFAT signaling and innate host defence: a role for NOD1-mediated phagocytic functions. Alain Vandewalle, et al. Cell Commun Signal. 2014;12:8-8. PMC3910266, F2
Automatic matches of the figure's words to Homo sapiens gene names (unchecked): NOD1, CA1, RAC1, CDC42, RIPK2
Automatic matches of the figure's words to Mus musculus gene names (unchecked): Nod1, Rac1, Cdc42, Ripk2

Caption: NOD1 signaling and interactions with Rho GTPases and NFATc. (Left panel) Schematic representation of the activation of NOD1 interacting with Caspase recruitment domain (CARD)-containing kinase RIPK2, which leads to activation of RIPK2 and subsequent recruitment and activation of TAK1. The TAK1 complex then induces the polyubiquitination of the IKK-β kinase, degradation of the NF-κB repressor IκB, nuclear translocation of NF-Kb, and transcription of pro-inflammatory mediators. NOD1 stimulating agonists also activate JNK. The guanine exchanger SopE from salmonella activates Rho GTPase Rac1 and Cdc42, which form a protein complex with NOD1 and the heat shock protein 90 (not shown). Activation of Rac1 and Cdc42 induces the activation of NOD1/RIPK2 signaling and induction of NF-κB-mediated pro-inflammatory mediators. Downregulation of NOD1 expression by calcineurin inhibitors or silencing NFATc1 mRNA markedly impairs bacterial-mediated activation of PMN functions (e.g. neutrophil migration and E. coli phagocytic killing capacities). (Right panel) Schematic view of the NFATc activation pathway by cell surface receptors coupled to Ca2+ mobilization. Ca2+-dependent activation of calmodulin (CaM) and calcineurin B (CnB) enables CaM binding to CnA regulatory region, and CnA activating conformational change. Activated calcineurin then dephosphorylates the phosphorylation motifs of NFATc, allowing NFATc to translocate to the nucleus. Nuclear NFATc, in collaboration with other transcription factors (such as AP-1), then induce gene transcription. Calcineurin activity is inhibited by CsA or FK506, which binds to their intracellular immunophillin receptors. The high-affinity calcineurin-binding VIVIT peptides are potent blockers of NFATc. IKK: I kappa B kinase; JNK: c-Jun N-terminal kinases; NEMO: NF-κB essential modulator; NF-κB: nuclear factor κB; RIPK2: Receptor-interacting serine/threonine-protein kinase 2; TAK1: Transforming growth factor-beta-activated kinase 1; TCR: T cell receptor.
